# Stx7-Unc13d-Vamp8 complex
Organism: Mus musculus
Source: CORUM 5.0

Subunits:
Stx7
Unc13d
Vamp8